Bendamustine Action Pathway (SMP0126606, PW128208)

Organism: Homo sapiens
Category: Metabolite Pathway / Drug Action

Description:
Bendamustine is a nitrogen mustard used as an antineoplastic in chemotherapy. It is indicated to treat chronic lymphocytic leukemia (CLL) and indolent B-cell non-Hodgkin lymphoma (NHL) that has progressed passed the treatment with rituximab. This drug is derived from another alkylating agent named mechlorethamine. As an alkylating agent, bendamustine causes bifunctional crosslinking between DNA bases. It is bifunctional because it can trigger intra- and inter-strand crosslinks. This prevents the replication and the transcription of the DNA. The general mechanism of action is unknown but those crosslinks in the DNA seem to result in cell death. This drug is able to do those crosslinks in quiescent or active cells. Bendamustine is administered as an intravenous or parenteral injection.

Compounds and other labels in the diagram:
Adenine; Apoptosis; Guanine; Mechlorethamine

References:
PMID 29126136, PMID 17599772, PMID 20110042, PMID 25829094